KDM2B (lysine demethylase 2B)
Homo sapiens, CollecTRI

Content: signed transcription factor to target gene interactions collected from curated and text-mined resources

Repressed targets (4):
- JUN (Jun proto-oncogene, AP-1 transcription factor subunit): HTRI (sign from the factor's usual mode); PMID 17704768
- PPARG (peroxisome proliferator activated receptor gamma): SIGNOR; PMID 25533466
- CDK1 (cyclin dependent kinase 1): SIGNOR; PMID 25533466
- UHRF1 (ubiquitin like with PHD and ring finger domains 1): SIGNOR; PMID 25533466
